ModelSEED model template for fungi. Each reaction is followed by the functional roles that bring it into a model.

UDP-glucose + H+ + Vitexin <=> UDP + Flavosativaside (rxn02544; conditional)
S-Adenosyl-L-methionine + Apigenin <=> S-Adenosyl-homocysteine + H+ + Acacetin (rxn02548; conditional)
UDP-glucose + Apigenin <=> UDP + H+ + Cosmetin (rxn02551; conditional)
UDP-apiose + Cosmetin <=> UDP + Apiin (rxn03120; conditional)
Malonyl-CoA + Apiin <=> CoA + H+ + Malonylapiin (rxn03165; conditional)
S-Adenosyl-L-methionine + Luteolin <=> S-Adenosyl-homocysteine + H+ + Chrysoeriol (rxn02561; conditional)
UDP-glucose + Luteolin <=> UDP + Luteolin 7-O-glucoside (rxn02562; conditional)
UDP-L-rhamnose + Luteolin 7-O-glucoside <=> UDP + 2 H+ + Scolymoside (rxn04644; conditional)
UDPglucuronate + Luteolin <=> UDP + Luteolin 7-O-glucuronide (rxn02563; conditional)
UDPglucuronate + Luteolin 7-O-glucuronide <=> UDP + H+ + Luteolin 7-O-beta-D-diglucuronide (rxn04642; conditional)
UDPglucuronate + Luteolin 7-O-beta-D-diglucuronide <=> UDP + H+ + Luteolin 7-O-[beta-D-glucuronosyl-(1->2)-beta-D-glucuronide]-4'-O-beta-D- glucuronide (rxn04643; conditional)
UDP-glucose + Isovitexin <=> UDP + H+ + Isovitexin 2''-O-beta-D-glucoside (rxn02616; conditional)
UDP-glucose + Luteolin <=> UDP + H+ + Kaempferol 3-O-glucoside (rxn04463; conditional)
UDP-glucose + Kaempferol 3-O-glucoside <=> UDP + H+ + Sophoraflavonoloside (rxn04619; conditional)
UDP-glucose + Sophoraflavonoloside <=> UDP + H+ + Kaempferol 3-sophorotrioside (rxn04620; conditional)
4-Coumaroyl-CoA + Kaempferol 3-sophorotrioside <=> CoA + Kaempferol 3-O-[6-(4-coumaroyl)-beta-D-glucosyl-(1->2)-beta-D-glucosyl-(1->2)- beta-D-glucoside] (rxn04621; conditional)
S-Adenosyl-L-methionine + Luteolin <=> S-Adenosyl-homocysteine + H+ + Kaempferide (rxn04622; conditional)
UDP-galactose + Luteolin <=> UDP + H+ + Trifolin (rxn04623; conditional)
UDP-glucose + Trifolin <=> UDP + H+ + Kaempferol 3-O-beta-D-glucosylgalactoside (rxn11514; gapfilling)
S-Adenosyl-L-methionine + Myricetin <=> S-Adenosyl-homocysteine + Laricitrin (rxn04630; conditional)
S-Adenosyl-L-methionine + Laricitrin <=> S-Adenosyl-homocysteine + H+ + Syringetin (rxn04631; conditional)
S-Adenosyl-L-methionine + Vitexin 2''-rhamnoside <=> S-Adenosyl-homocysteine + Isoswertisin 2''-rhamnoside (rxn04639; conditional)
S-Adenosyl-L-methionine + Quercetin <=> S-Adenosyl-homocysteine + H+ + 3-O-Methylquercetin (rxn01556; conditional)
S-Adenosyl-L-methionine + 3-O-Methylquercetin <=> S-Adenosyl-homocysteine + H+ + 3,7-Di-O-methylquercetin (rxn03633; conditional)
S-Adenosyl-L-methionine + 3,7-Di-O-methylquercetin <=> S-Adenosyl-homocysteine + H+ + 3,7,4'-Tri-O-methylquercetin (rxn02472; conditional)
UDP-glucose + Quercetin <=> UDP + 2 H+ + Isotrifoliin (rxn01557; conditional)
UDP-L-rhamnose + Isotrifoliin <=> UDP + H+ + Rutin (rxn03351; conditional)
UDP-xylose + Rutin <=> UDP + H+ + Quercetin 3-(2G-xylosylrutinoside) (rxn04626; conditional)
3-phosphoadenylylsulfate + Quercetin <=> Adenosine 3-5-bisphosphate + 2 H+ + Quercetin 3-sulfate (rxn01558; conditional)
3-phosphoadenylylsulfate + Quercetin 3,3'-bissulfate <=> Adenosine 3-5-bisphosphate + 2 H+ + Quercetin 3,3',7-trissulfate (rxn02354; conditional)
3-phosphoadenylylsulfate + Quercetin 3-sulfate <=> Adenosine 3-5-bisphosphate + Quercetin 3,3'-bissulfate (rxn01907; conditional)
3-phosphoadenylylsulfate + Quercetin 3,4'-bissulfate <=> Adenosine 3-5-bisphosphate + H+ + Quercetin 3,4',7-trissulfate (rxn04624; conditional)
3-phosphoadenylylsulfate + Quercetin 3-sulfate <=> Adenosine 3-5-bisphosphate + H+ + Quercetin 3,4'-bissulfate (rxn01908; conditional)
Malonyl-CoA + Isotrifoliin <=> CoA + Quercetin 3-O-malonylglucoside (rxn04612; conditional)
UDP-glucose + Isotrifoliin <=> UDP + H+ + QUOSP (rxn04627; conditional)
UDP-glucose + QUOSP <=> UDP + H+ + Quercetin 3-sophorotrioside (rxn04628; conditional)
UDP-xylose + Isotrifoliin <=> UDP + H+ + Quercetin 3-O-[beta-D-xylosyl-(1->2)-beta-D-glucoside] (rxn04629; conditional)
UDP-L-rhamnose + Cosmetin <=> UDP + H+ + Rhoifolin (rxn04641; conditional)
H2O + Luteolin 7-O-[beta-D-glucuronosyl-(1->2)-beta-D-glucuronide]-4'-O-beta-D- glucuronide <=> Glucuronate + Luteolin 7-O-beta-D-diglucuronide (rxn11513; conditional)

These steps belong to the pathway Flavone and flavonol biosynthesis.